Relations of Homo sapiens AQP1 in Comparative Toxicogenomics Database, through Pathway Commons
Gene-to-gene relations here were derived automatically, often by joining two papers through a shared chemical. They need not mean that one gene acts on the other.

AQP1 changes the state of IL1B [PMID 21051542].
AQP1 is affected by (-)-epigallocatechin 3-gallate [PMID 20706672]; (S)-naringenin [PMID 31301536]; 2-(2-amino-3-methoxyphenyl)chromen-4-one [PMID 21647617]; Aflatoxin B2 alpha [PMID 30157460]; Arsenic [PMID 30746931]; Arsenic Trioxide [PMID 26705709]; Calphostin C [PMID 22415096]; Mercury [PMID 24028651]; Osajin [PMID 20706672]; Pomiferin [PMID 20706672]; Resveratrol [PMID 20706672, 23419489]; Rosavin [PMID 20706672]; S-(1,2-dichlorovinyl)-L-cysteine [PMID 35811015]; SB 203580 [PMID 21647617, 22415096]; Verapamil [PMID 22415096]; Vitamin E [PMID 19244175]; acetazolamide [PMID 17219999]; actinomycin D [PMID 22415096]; anthra[1,9-cd]pyrazol-6(2H)-one [PMID 21647617]; atrazine [PMID 22378314]; benzo[a]pyrene [PMID 27901495, 30157460]; benzo[e]pyrene [PMID 30157460]; bis(2-ethylhexyl) phthalate [PMID 31163220]; bisphenol A [PMID 25181051, 27685785, 31601247, 34947998]; butanal [PMID 26079696].
AQP1 is affected by cannabidiol [PMID 27932991]; chlorogenic acid [PMID 20706672]; cobalt dichloride [PMID 22415096]; cycloheximide [PMID 22415096]; cyclosporin A [PMID 19770486, 33631201]; cytarabine [PMID 21198554]; dioxygen [PMID 22415096]; doxorubicin [PMID 29803840]; gallic acid [PMID 34408198]; genistein [PMID 20706672]; hydrogen peroxide [PMID 20044591]; kojic acid [PMID 16595896]; lead(0) [PMID 28903495]; lipopolysaccharide [PMID 24028651, 27339419]; mercaptoethanol [PMID 24028651]; mercury dichloride [PMID 7528928, 8457558, 10559675, 11468359, 16534851]; methapyrilene [PMID 30157460]; methylmercury chloride [PMID 23179753]; nitrogen dioxide [PMID 27206323]; ozone [PMID 27206323]; p-chloromercuribenzenesulfonic acid [PMID 11468359]; paracetamol [PMID 26690555]; peptidoglycan [PMID 21647617]; puerarin [PMID 20706672]; roflumilast [PMID 31301536].
AQP1 is affected by silicon dioxide [PMID 25895662]; sunitinib [PMID 31533062]; tert-butyl hydroperoxide [PMID 15336504]; tetraethylammonium [PMID 10779387]; tetrathiomolybdate(2-) [PMID 19323979]; triadimefon [PMID 26705709]; triclosan [PMID 30510588, 34523531]; valproic acid [PMID 25979313].